Curated chemical-gene interactions, Comparative Toxicogenomics Database
Organism: Homo sapiens

Interactions in context:
- the compound inhibits the reaction [dabrafenib results in increased phosphorylation of MAPK1 protein] (PMID 31962201)
- the compound inhibits the reaction [ravoxertinib results in increased phosphorylation of MAPK1 protein] (PMID 31962201)
- the compound inhibits the reaction [dabrafenib results in increased phosphorylation of MAPK3 protein] (PMID 31962201)
- the compound inhibits the reaction [ravoxertinib results in increased phosphorylation of MAPK3 protein] (PMID 31962201)
- [the compound co-treated with GSK690693] results in decreased phosphorylation of SRSF4 protein (PMID 31962201)
- [the compound co-treated with dabrafenib] results in decreased phosphorylation of SRSF5 protein (PMID 31962201)
- [the compound co-treated with GSK690693] results in decreased phosphorylation of SRSF5 protein (PMID 31962201)
- [the compound co-treated with GSK690693] results in decreased phosphorylation of SRSF6 protein (PMID 31962201)

Effects on cell and tissue processes:
- [the compound co-treated with GSK690693] results in increased apoptotic process, in Jurkat Cells (PMID 31962201)
- [the compound co-treated with dabrafenib] results in decreased cellular metabolic process, in Jurkat Cells (PMID 31962201)
- [the compound co-treated with dabrafenib] results in decreased cellular metabolic process, in T-Lymphocytes, Cell Line, Tumor (PMID 31962201)
- [the compound co-treated with GSK690693] results in decreased cellular metabolic process, in Jurkat Cells (PMID 31962201)
- [the compound co-treated with GSK690693] results in decreased cellular metabolic process, in T-Lymphocytes, Cell Line, Tumor (PMID 31962201)
- [the compound co-treated with palbociclib] results in decreased cellular metabolic process, in T-Lymphocytes, Cell Line, Tumor (PMID 31962201)
- [the compound co-treated with ravoxertinib] results in decreased cellular metabolic process, in Jurkat Cells (PMID 31962201)
- [the compound co-treated with ravoxertinib] results in decreased cellular metabolic process, in T-Lymphocytes, Cell Line, Tumor (PMID 31962201)

Compound: SRPIN340 (MeSH C584061)
